Dioxin degradation (pathway)

ModelSEED model template for archaea, version 6. Each reaction is followed by the functional roles that bring it into a model.

NADH + O2 + H+ + 4-Chlorobiphenyl => NAD + cis-2,3-Dihydro-2,3-dihydroxy-4'-chlorobiphenyl (rxn03573; conditional)
NAD + cis-2,3-Dihydro-2,3-dihydroxy-4'-chlorobiphenyl <=> NADH + H+ + 2,3-Dihydroxy-4'-chlorobiphenyl (rxn03556; conditional)
O2 + 2,3-Dihydroxy-4'-chlorobiphenyl => H+ + 2-Hydroxy-6-oxo-6-(4'-chlorophenyl)-hexa-2,4-dienoate (rxn03559; conditional)
H2O + 2-Hydroxy-6-oxo-6-(4'-chlorophenyl)-hexa-2,4-dienoate <=> H+ + Oxopent-4-enoate + 4-Chlorobenzoate (rxn03660; conditional)
NADPH + O2 + H+ + 4-Chlorobiphenyl => NADP + cis-2,3-Dihydro-2,3-dihydroxy-4'-chlorobiphenyl (rxn03574; conditional)
NADH + O2 + H+ + Biphenyl => NAD + cis-2,3-Dihydro-2,3-dihydroxybiphenyl (rxn03575; conditional)
NAD + cis-2,3-Dihydro-2,3-dihydroxybiphenyl <=> NADH + H+ + 3-Phenylcatechol (rxn03554; conditional)
O2 + 3-Phenylcatechol => H+ + 2,6-Dioxo-6-phenylhexa-3-enoate (rxn02478; conditional)
H2O + 2,6-Dioxo-6-phenylhexa-3-enoate <=> H+ + Benzoate + Oxopent-4-enoate (rxn01898; conditional)
NADPH + O2 + H+ + Biphenyl => NADP + cis-2,3-Dihydro-2,3-dihydroxybiphenyl (rxn03576; conditional)
NADH + O2 + H+ + Carbazole => NAD + 2'-Aminobiphenyl-2,3-diol (rxn03714; conditional)
O2 + 2'-Aminobiphenyl-2,3-diol => H+ + 2-Hydroxy-6-oxo-(2'-aminophenyl)-hexa-2,4-dienoate (rxn03715; gapfilling)
H2O + 2-Hydroxy-6-oxo-(2'-aminophenyl)-hexa-2,4-dienoate <=> H+ + Anthranilate + Oxopent-4-enoate (rxn03666; conditional)
NADH + O2 + H+ + Dibenzofuran => NAD + 2,2',3-Trihydroxybiphenyl (rxn03734; conditional)
O2 + 2,2',3-Trihydroxybiphenyl => H+ + 2-Hydroxy-6-oxo-6-(2-hydroxyphenyl)-hexa-2,4-dienoate (rxn03711; gapfilling)
H2O + 2-Hydroxy-6-oxo-6-(2-hydroxyphenyl)-hexa-2,4-dienoate <=> H+ + Oxopent-4-enoate + SALC (rxn03661; conditional)
NADH + O2 + Dibenzo-p-dioxin => NAD + 2,2',3-Trihydroxydiphenylether (rxn03739; conditional)
O2 + 2,2',3-Trihydroxydiphenylether => 2-Hydroxy-6-oxo-6-(2-hydroxyphenoxy)-hexa-2,4-dienoate (rxn03713; gapfilling)
H2O + 2-Hydroxy-6-oxo-6-(2-hydroxyphenoxy)-hexa-2,4-dienoate <=> H+ + Catechol + 2-Hydroxymuconate (rxn03662; conditional)